Automatic matches of the figure's words to Homo sapiens gene names (unchecked): BMP4, PAH, TGFB1

Caption: A schematic pathway illustrating the inhibitory effects of BMP4 on PDGF-induced calpain-2 activation, cell proliferation, and collagen synthesis in normal and PAH PASMCs.
Paper: BMP4 inhibits PDGF-induced proliferation and collagen synthesis via PKA-mediated inhibition of calpain-2 in pulmonary artery smooth muscle cells. Pengcheng Cai, et al. Am J Physiol Lung Cell Mol Physiol. 2017 May 1;312(5):L638-L648. PMC5451598, F12
Pathway figure: Schematic pathway illustrating the inhibitory effects of BMP4 on PDGF-induced calpain-2 activation, cell proliferation, and collagen synthesis in normal and PAH PASMCs
